MNXR182649: Digalactosyldiacylglycerol synthase

Reaction: UDP (MNXM1102128) + 1-18:1-2-16:0-digalactosyldiacylglycerol (MNXM13871) = UDP-alpha-D-galactose (MNXM1104754) + 1-(9Z-octadecenoyl)-2-(7Z,10Z,13Z-hexadecatrienoyl)-3-beta-D-galactosyl-sn-glycerol (MNXM9559)
Not balanced or not checked.
Compounds:
- UDP (MNXM1102128; chebi:58223), C9H11N2O12P2, charge -3, SMILES O=C1C=CN([C@@H]2O[C@H](COP(=O)([O-])OP(=O)([O-])[O-])[C@@H](O)[C@H]2O)C(=O)N1
- 1-18:1-2-16:0-digalactosyldiacylglycerol (MNXM13871; metacycM:CPD-8160), C49H90O15, charge 0, SMILES CCCCCCCC/C=C\CCCCCCCC(=O)OC[C@H](CO[C@@H]1O[C@H](CO[C@@H]2O[C@H](CO)[C@H](O)[C@H](O)[C@H]2O)[C@H](O)[C@H](O)[C@H]1O)OC(=O)CCCCCCCCCCCCCCC
- UDP-alpha-D-galactose (MNXM1104754; chebi:66914), C15H22N2O17P2, charge -2, SMILES O=C1C=CN([C@@H]2O[C@H](COP(=O)([O-])OP(=O)([O-])O[C@H]3O[C@H](CO)[C@H](O)[C@H](O)[C@H]3O)[C@@H](O)[C@H]2O)C(=O)N1
- 1-(9Z-octadecenoyl)-2-(7Z,10Z,13Z-hexadecatrienoyl)-3-beta-D-galactosyl-sn-glycerol (MNXM9559; chebi:136794), C43H74O10, charge 0, SMILES CC/C=C\C/C=C\C/C=C\CCCCCC(=O)O[C@H](COC(=O)CCCCCCC/C=C\CCCCCCCC)CO[C@@H]1O[C@H](CO)[C@H](O)[C@H](O)[C@H]1O
EC numbers: 2.4.1.241 (digalactosyldiacylglycerol synthase)

The same reaction in each source database:
- ModelSEED rxn38959 (Digalactosyldiacylglycerol synthase; RXN-1225.c.chlamyexp.CPD-8079_CPD-8160): UDP-galactose + 6 H+ + 1-(9Z-octadecenoyl)-2-(7Z,10Z,13Z-hexadecatrienoyl)-3-O-beta-D-galactosyl-sn-glycerol = UDP + 1-18:1-2-16:0-digalactosyldiacylglycerol
